NPPA-AS1 (Homo sapiens): relations recorded in Comparative Toxicogenomics Database

NPPA-AS1 is affected by rotenone [PMID 29955902].